Regulon: PdxR regulon
Organism: Streptococcus dysgalactiae subsp. equisimilis GGS_124
Source: RegPrecise 3
Regulator type: Transcription factor
Size: 3 genes in 2 operons
Method: comparative genomics reconstruction; positions are relative to the first gene's start codon
Biological process: Pyridoxine biosynthesis
Effector: Pyridoxal-5-phosphate
Regulator family: GntR/MocR
Regulator locus tag: SDEG_1023
Regulog: PdxR - Streptococcaceae

Regulated operons:
Operon pdxK-pdxU
  Site: TATTGTA-(18)-TACAATA at -71 (score 9.2)
  pdxK (SDEG_1022): Pyridoxal kinase (EC 2.7.1.35)
  pdxU (SDEG_1021): Substrate-specific component PdxU of predicted pyridoxine ECF transporter
Operon pdxR
  Site: TATTGTA-(18)-TACAATA at -62 (score 9.2)
  pdxR (SDEG_1023): Pyridoxine biosynthesis transcriptional regulator PdxR, GntR family
